JWS Online model leloup1


The SBML for this model was obtained from the BioModels database (BioModels ID: BIOMD0000000021) Biomodels notes: This model originates from BioModels Database: A Database of Annotated Published Models. It is copyright (c) 2005-2009 The BioModels Team. JWS Online curation: This model was curated by reproducing the figures as described in the BioModels Notes. No additional changes were made.

Chaos and birhythmicity in a model for circadian oscillations of the PER and TIM proteins in drosophila

  • Jean-Christophe Leloup
  • Albert Goldbeter
J. Theor. Biol. 1999; 198 (3): 445-459
Abstract
In Drosophila, circadian oscillations in the levels of two proteins, PER and TIM, result from the negative feedback exerted by a PER-TIM complex on the expression of the per and tim genes which code for these two proteins. On the basis of these experimental observations, we have recently proposed a theoretical model for circadian oscillations of the PER and TIM proteins in Drosophila. Here we show that for constant environmental conditions this model is capable of generating autonomous chaotic oscillations. For other parameter values, the model can also display birhythmicity, i.e. the coexistence between two stable regimes of limit cycle oscillations. We analyse the occurrence of chaos and birhythmicity by means of bifurcation diagrams and locate the different domains of complex oscillatory behavior in parameter space. The relative smallness of these domains raises doubts as to the possible physiological significance of chaos and birhythmicity in regard to circadian rhythm generation. Beyond the particular context of circadian rhythms we discuss the results in the light of other mechanisms underlying chaos and birhythmicity in regulated biological systems. Copyright 1999 Academic Press.

1e-09 mole
3600.0 second
Compartments (id, dimensions, size)
Cell cytoplasm 3.0 1.0
compartment_0000002 nucleus 3.0 1.0
Species (id, initial quantity, compartment)
CC Cytosolic PER-TIM Complex 0.0 Cell (cytoplasm)
Cn Nuclear PER-TIM Complex 0.0 compartment_0000002 (nucleus)
Mp PER mRNA 0.0 Cell (cytoplasm)
Mt TIM mRNA 0.0 Cell (cytoplasm)
P0 PER Protein (unphosphorylated) 0.0 Cell (cytoplasm)
P1 PER Protein (mono-phosphorylated) 0.0 Cell (cytoplasm)
P2 PER Protein (bi-phosphorylated) 0.0 Cell (cytoplasm)
T0 TIM Protein (unphosphorylated) 0.0 Cell (cytoplasm)
T1 TIM Protein (mono-phosphorylated) 0.0 Cell (cytoplasm)
T2 TIM Protein (bi-phosphorylated) 0.0 Cell (cytoplasm)

Reactions (id, equation, then rate law)
Mp_degradation PER mRNA degradation Mp > ∅

Cell * k_d * Mp + Cell * V_mP * Mp / (K_mP + Mp)
Mp_production PER mRNA production ∅ > Mp

Cell * v_sP * pow(K_IP, n) / (pow(K_IP, n) + pow(Cn, n))
Mt_degradation TIM mRNA degradation Mt > ∅

Cell * k_d * Mt + Cell * V_mT * Mt / (K_mT + Mt)
Mt_production TIM mRNA production ∅ > Mt

Cell * V_sT * pow(K_IT, n) / (pow(K_IT, n) + pow(Cn, n))
P0_degradation PER degradation P0 > ∅

Cell * k_d * P0
P0_production PER production ∅ > P0

Cell * k_sP * Mp
P0_to_P1 First Phosphorylation of PER P0 > P1

Cell * V_1P * P0 / (K1_P + P0)
P1_degradation PER-1 degradation P1 > ∅

Cell * k_d * P1
P1_to_P0 Dephosphorylation of PER (1st P) P1 > P0

Cell * V_2P * P1 / (K_2P + P1)
P1_to_P2 Second Phosphorylation of PER P1 > P2

Cell * V_3P * P1 / (K_3P + P1)
P2_degradation PER-2 degradation P2 > ∅

Cell * k_d * P2 + Cell * V_dP * P2 / (K_dP + P2)
P2_to_P1 Dephosphorylation of PER (2nd P) P2 > P1

Cell * V_4P * P2 / (K_4P + P2)
PT_complex_degradation PER-TIM complex degradation (cytosol) CC > ∅

Cell * k_dC * CC
PT_complex_formation PER-TIM complex formation P2 + T2 = CC

Cell * k3 * P2 * T2 - Cell * k4 * CC
PT_complex_nucleation PER-TIM complex nucleation CC = Cn

Cell * k1 * CC - compartment_0000002 * k2 * Cn
PTnucl_complex_degradation PER-TIM complex degradation (nuclear) Cn > ∅

compartment_0000002 * k_dN * Cn
T0_degradation TIM degradation T0 > ∅

Cell * k_d * T0
T0_production TIM production ∅ > T0

Cell * k_sT * Mt
T0_to_T1 First Phosphorylation of TIM T0 > T1

Cell * V_1T * T0 / (K_1T + T0)
T1_degradation TIM-1 degradation T1 > ∅

Cell * k_d * T1
T1_to_T0 Dephosphorylation of TIM (1st P) T1 > T0

Cell * V_2T * T1 / (K_2T + T1)
T1_to_T2 Second Phosphorylation of TIM T1 > T2

Cell * V_3T * T1 / (K_3T + T1)
T2_degradation TIM-2 degradation T2 > ∅

Cell * k_d * T2 + Cell * V_dT * T2 / (K_dT + T2)
T2_to_T1 Dephosphorylation of TIM (2nd P) T2 > T1

Cell * V_4T * T2 / (K_4T + T2)

Global parameters

Id Value
Pt 0.0
Tt 0.0
V_dT 2.0
V_mT 0.7

Local parameters

Id Value Reaction
K_3P 2.0 P1_to_P2 (Second Phosphorylation of PER)
K1_P 2.0 P0_to_P1 (First Phosphorylation of PER)
V_1P 8.0 P0_to_P1 (First Phosphorylation of PER)
K_1T 2.0 T0_to_T1 (First Phosphorylation of TIM)
V_1T 8.0 T0_to_T1 (First Phosphorylation of TIM)
K_2P 2.0 P1_to_P0 (Dephosphorylation of PER (1st P))
V_2P 1.0 P1_to_P0 (Dephosphorylation of PER (1st P))
K_2T 2.0 T1_to_T0 (Dephosphorylation of TIM (1st P))
V_2T 1.0 T1_to_T0 (Dephosphorylation of TIM (1st P))
V_3P 8.0 P1_to_P2 (Second Phosphorylation of PER)
K_3T 2.0 T1_to_T2 (Second Phosphorylation of TIM)
V_3T 8.0 T1_to_T2 (Second Phosphorylation of TIM)
K_4P 2.0 P2_to_P1 (Dephosphorylation of PER (2nd P))
V_4P 1.0 P2_to_P1 (Dephosphorylation of PER (2nd P))
K_4T 2.0 T2_to_T1 (Dephosphorylation of TIM (2nd P))
V_4T 1.0 T2_to_T1 (Dephosphorylation of TIM (2nd P))
k_d 0.01 P0_degradation (PER degradation)
k_d 0.01 T0_degradation (TIM degradation)
k_d 0.01 P1_degradation (PER-1 degradation)
k_d 0.01 T1_degradation (TIM-1 degradation)
k_d 0.01 P2_degradation (PER-2 degradation)
V_dP 2.0 P2_degradation (PER-2 degradation)
K_dP 0.2 P2_degradation (PER-2 degradation)
k_d 0.01 T2_degradation (TIM-2 degradation)
K_dT 0.2 T2_degradation (TIM-2 degradation)
k3 1.2 PT_complex_formation (PER-TIM complex formation)
k4 0.6 PT_complex_formation (PER-TIM complex formation)
k1 0.6 PT_complex_nucleation (PER-TIM complex nucleation)
k2 0.2 PT_complex_nucleation (PER-TIM complex nucleation)
k_dC 0.01 PT_complex_degradation (PER-TIM complex degradation (cytosol))
k_dN 0.01 PTnucl_complex_degradation (PER-TIM complex degradation (nuclear))
v_sP 1.0 Mp_production (PER mRNA production)
K_IP 1.0 Mp_production (PER mRNA production)
n 4.0 Mp_production (PER mRNA production)
V_sT 1.0 Mt_production (TIM mRNA production)
K_IT 1.0 Mt_production (TIM mRNA production)
n 4.0 Mt_production (TIM mRNA production)
k_sP 0.9 P0_production (PER production)
k_sT 0.9 T0_production (TIM production)
k_d 0.01 Mp_degradation (PER mRNA degradation)
V_mP 0.7 Mp_degradation (PER mRNA degradation)
K_mP 0.2 Mp_degradation (PER mRNA degradation)
k_d 0.01 Mt_degradation (TIM mRNA degradation)
K_mT 0.2 Mt_degradation (TIM mRNA degradation)

Assignment rules

Tt = CC + Cn + T0 + T1 + T2
Pt = CC + Cn + P0 + P1 + P2

Rate rules

Algebraic rules

Trigger Assignments